Reaction: N-Methylpelletierine <=> Pseudopelletierine
KEGG reaction R08425

## Equation
N-Methylpelletierine <=> Pseudopelletierine

## Compounds
* N-Methylpelletierine (C06184, C9H17NO)
* Pseudopelletierine (C10865, C9H15NO)

## Substrate-product pairs
* N-Methylpelletierine / Pseudopelletierine (RC02215)

## Pathways
* Tropane, piperidine and pyridine alkaloid biosynthesis (map00960)
* Biosynthesis of secondary metabolites (map01110)

## Comment
* oxidoreduction
* incomplete reaction
